Transport systems of one family in the Transporter Classification Database (Viral Fusion Pores).

Envelope poly-glycoprotein of 1135 aas and 3 - 5 TMSs, Gc-GP. Glycoprotein N (Hanta G!; N-terminal domain) and Glycoprotein C (Hanta G2; C-terminal domain) interact with each other after cleavage of the full length protein, present on the surface of the virion. They attach the virion to host cell receptors to induce virion internalization predominantly through clathrin-dependent endocytosis. Gc-GP also promotes fusion of the viral membrane with the host endosomal membrane after endocytosis of the virion (Jin et al. 2002).
Example: Gc-GP of Hantaan virus (Korean hemorrhagic fever virus)
Substrates: molecule
Protein: GP (P08668) - Envelopment polyprotein - Hantaan virus (strain 76-118) (Korean hemorrhagic fever virus) - 3 TMS - Virion membrane
Structures: 5LJX, 5LJY, 5LJZ, 5LK0, 5LK1, 5LK2, 5LK3

Polyprotein of 1432 aas and 5 - 7 TMSs.
Example: Polyprotein of I612045 virus
Substrates: molecule
Protein: I1ST82 - Polyprotein - I612045 virus - 5 TMS

M polyprotein, Gn-Gc-NSm, of 1403 aas and 5 - 7 TMSs.
Example: Gn-Gc-NSm of Shamonda virus
Substrates: molecule
Protein: J4FBX9 - M polyprotein - Shamonda virus - 7 TMS

The envelopment polyprotein, GP, of 1441 aas and 8 TMSs in a 1 (N-terminal) + 2 +4 + 1 (C-terminal) TMS arrangement. The precursor protein is processed to the glycoprotein (C-terminal) and glycoprotein (N-terminal) which interact with each other and are present at the surface of the virion. They are able to attach the virion to a cell receptor and to promote fusion of membranes after endocytosis of the virion (Plassmeyer et al. 2005; Pekosz et al. 1995; Hulswit et al. 2021).
Example: GP of Bunyavirus La Crosse
Protein: GP (P09612) - Envelopment polyprotein - Bunyavirus La Crosse - 7 TMS - Host Golgi apparatus membrane / Multi-pass membrane protein

Protein: GP (Q9E006) - Envelopment polyprotein - Andes orthohantavirus (ANDV) (Andes virus)

Envelope glycoprotein of 1684 aas and 5 - 8 TMSs, Env-GP, including Gn and Gc (Xiao et al. 2011). Blocking transport out of multivesicular bodies still allowed virus entry while preventing vesicular acidification, required for membrane fusion, trapping virions in the MVBs (Shtanko et al. 2014). Entry is dependent on the CCHFV envelope GP (Suda et al. 2016).
Example: Env-GP of Crimean-Congo hemorrhagic fever virus (CCHFV)
Substrates: molecule
Protein: Q66034 - Envelope glycoprotein - Crimean-Congo hemorrhagic fever virus - 5 TMS

GPC glycoprotein of 1296 aas and 3 - 4 TMSs. May function in evasion or tolerance by the virus to the host immune response.
Example: GPC of the Erve virus
Substrates: molecule
Protein: J3S7E1 - Glycoprotein - Erve virus - 3 TMS

M-protein, Gn-Gc-NSm, of 1549 aas and 5 - 7 TMSs.
Example: Gn-Gc-NSm of Simbu virus
Substrates: molecule
Protein: B8PWH4 - Glycoprotein - Kupe virus - 5 TMS

Together, these records describe The Hantavirus Gc Envelope Fusion Glycoprotein (Gc-EFG) Family (TC 1.G.20).